Regulated entity: FOXJ2
Type: protein
Organism: Homo sapiens
Identifier: Q9P0K8
Protein name: Forkhead box protein J2

Curated causal relations that act on it:
- NEK6 (Serine/threonine-protein kinase Nek6) up-regulates the activity of FOXJ2 by phosphorylation at Thr23 (PQLTLRAtIEKLGSA), Ser254 (NFQDLSWsFRNLYKS).
  Evidence (PMID 27899381; Homo sapiens): Additionally, we found that NEK6 phosphorylated FOXJ2 at Thr23 and Ser254 (XREF_FIG, lanes 3 and 5), and NCOA5 at Ser21 and Ser151 (XREF_FIG, lanes 3 and 4).
  Evidence (PMID 27899381; Homo sapiens): Additionally, we found that NEK6 phosphorylated FOXJ2 at Thr23 and Ser254 ( xref , lanes 3 and 5), and NCOA5 at Ser21 and Ser151 ( xref , lanes 3 and 4).